Respiration in Geobacter sulfurreducens PCA
Subsystem of Published model iJS747, a genome-scale metabolic model of Geobacter sulfurreducens PCA. It holds 1 reaction and 9 genes.
The model file names no subsystems; reactions are grouped by the subsystem or pathway that their identifiers have in BiGG, VMH, KEGG or MetaCyc, so a group may be only a fragment of its pathway.

reaction | equation | compartment | EC | gene rule | PMID
ATP synthase (four protons for one ATP) | adp [cytoplasm] + 4 h [extracellular] + pi [cytoplasm] => atp [cytoplasm] + h2o [cytoplasm] + 3 h [cytoplasm] | several | - | GSU0108 and GSU0109 and GSU0111 and GSU0333 and GSU0113 and GSU0110 and GSU0114 and GSU0334 and GSU0112 | -